HTR2A-AS1 (Homo sapiens): relations recorded in Comparative Toxicogenomics Database

HTR2A-AS1 is affected by propofol [PMID 35238236].